regulation of skeletal myofibril assembly by mob4 Drer
Organism: Danio rerio
Type: Gene Ontology causal activity model
Gene products: cct3, mob4, strn3

Activities:
1. activity of mob4 [mutant phenotype: PMID 35737712]
   occurs in: Z disc [PMID 35737712]; skeletal muscle cell [PMID 35737712]
   regulates step 9 (skeletal myofibril assembly) [mutant phenotype: PMID 35737712]

2. activity of mob4 [mutant phenotype: PMID 35737712]
   occurs in: retinal ganglion cell [PMID 35737712]
   regulates step 3 (axon extension) [mutant phenotype: PMID 35737712]

3. axon extension
   occurs in: cranial nerve II [PMID 35737712]

4. activity of strn3 [mutant phenotype: PMID 35737712]
   occurs in: skeletal muscle cell [PMID 35737712]
   regulates step 9 (skeletal myofibril assembly) [mutant phenotype: PMID 35737712]

5. activity of strn3 [mutant phenotype: PMID 35737712]
   regulates step 6 (axon extension) [mutant phenotype: PMID 35737712]

6. axon extension
   occurs in: cranial nerve II [PMID 35737712]

7. activity of cct3 [mutant phenotype: PMID 35737712]
   regulates step 9 (skeletal myofibril assembly) [genetic interaction, mutant phenotype: PMID 35737712]

8. activity of mob4 [mutant phenotype: PMID 35737712]
   regulates step 9 (skeletal myofibril assembly) [genetic interaction, mutant phenotype: PMID 35737712]

9. skeletal myofibril assembly
   occurs in: skeletal muscle cell [PMID 35737712]